CX3CR1: innate immunity interactions
Curated in InnateDB. Organism: Homo sapiens.

CCL26 interacts with CX3CR1 (physical association; CCL26 dna). competition binding, precursor B cell, PMID 20974991
CX3CR1 interacts with CX3CL1 (physical association). experimental interaction detection, PMID 10488147; saturation binding, lymphocyte, chronic myeloid leukemia cell line, PMID 9390561; solution state nmr, PMID 9931005
CX3CR1 interacts with NFATC2 (physical association; CX3CR1 dna). chromatin immunoprecipitation assay, mononuclear cell, peripheral blood, PMID 15347678
NFATC1 interacts with CX3CR1 (physical association; CX3CR1 dna). chromatin immunoprecipitation assay, mononuclear cell, peripheral blood, PMID 15347678